GTF1 (SGD:S000003334)
GO-CAM causal activity model. Organism: Saccharomyces cerevisiae S288C.

Annotated activities:
- GTF1 has glutaminyl-tRNA synthase (glutamine-hydrolyzing) activity [PMID 19417106]
- GTF1 has no recorded biological process [GO_REF:0000015]
Other statements:
- GTF1 (located in mitochondrion) [PMID 14562095]
- GTF1 (located in mitochondrion) [PMID 16823961]
- GTF1 (located in mitochondrion) [PMID 19417106]
- GTF1 (located in mitochondrion) [PMID 24769239]
- GTF1 (part of glutamyl-tRNA(Gln) amidotransferase complex) [PMID 19417106]